Organism: Homo sapiens
Source: miRTarBase
Content: experimentally tested microRNA to target interactions; genes are those of the organism named

Repressed targets with strong evidence (2):
- HDAC10 (histone deacetylase 10): Luciferase reporter assay, qRT-PCR (site GCACGCCAGCGCCCCGCGGCCGC); PMID 33493381
- SRM (spermidine synthase): Luciferase reporter assay, Microarray, Immunofluorescence, qRT-PCR; PMID 32558033

Weak evidence from HITS-CLIP, PMID 19536157 (3):
ARHGAP27 RPL37 TMBIM4

Weak evidence from HITS-CLIP, PMID 23824327 (3):
- EPB41 (erythrocyte membrane protein band 4.1)
- SNRPD1 (small nuclear ribonucleoprotein D1 polypeptide)
- PITX1 (paired like homeodomain 1)

Weak evidence from HITS-CLIP, PMID 27418678 (1):
- SLC33A1 (solute carrier family 33 member 1)

Weak evidence from PAR-CLIP, PMID 22291592 (1):
- PPP1R3G (protein phosphatase 1 regulatory subunit 3G)

Weak evidence from PAR-CLIP, PMID 23592263 (4):
- PLD5 (phospholipase D family member 5)
- CASZ1 (castor zinc finger 1)
- SLC11A1 (solute carrier family 11 member 1)
- DNAH17 (dynein axonemal heavy chain 17)

Weak evidence from PAR-CLIP, PMID 26701625 (4):
KLF2, HRAS, FOXK1, PTBP1

Weak evidence from PAR-CLIP, PMID 27292025 (1):
COMT

microRNA: hsa-miR-1908-3p
